Pathway figure: Non-ribosomal Peptide Extension by a Peptide Amino-acyl tRNA Ligase
Paper: Non-ribosomal Peptide Extension by a Peptide Amino-acyl tRNA Ligase. Zhengan Zhang, et al. J Am Chem Soc. ;141(50):19625-19633. PMC6927032, F1

Caption: (A) Ribosome catalyzed amide bond formation. (B) Amide bond formation catalyzed by the PEARL TglB. (C) LanB enzymes glutamylate Ser/Thr residues in their substrate peptides and subsequently eliminate the glutamate to form dehydroamino acids. PEARL proteins have homology with the glutamylation domain of LanB proteins but lack the glutamate elimination domain. Dha, dehydroalanine; Dhb, dehydrobutyrine. (D) Proposed biosynthetic pathway towards 3–thiaglutamate. SAM, S-adenosyl-L-methionine. CysRS, cysteine tRNA synthetase. SAH, S-adenosyl-L-homocysteine.
